Organism: Fusarium graminearum PH-1
Core enzymes: none

Genes, in cluster order
- CLM2 (FGRAMPH1_01T00053; CEF71826.1): cytochrome P450 monooxygenase CLM2

References: PMID 26673640, doi:10.1021/acs.jnatprod.5b00676

The cluster makes culmorin (FunBGCs FBGC00618).